Dimethylallyl diphosphate biosynthesis in Microcystis aeruginosa (strain NIES-843 / IAM M-2473)

Class: Isoprenoid biosynthesis

Sub-pathway: dimethylallyl diphosphate from (2E)-4-hydroxy-3-methylbutenyl diphosphate
Step 1 of 1: 4-hydroxy-3-methylbut-2-enyl diphosphate reductase, gene ispH (MAE_16190), UniProt B0JVA7, EC 1.17.7.4
  isopentenyl diphosphate + 2 oxidized [2Fe-2S]-[ferredoxin] + H2O = (2E)-4-hydroxy-3-methylbut-2-enyl diphosphate + 2 reduced [2Fe-2S]-[ferredoxin] + 2 H(+) [RHEA:24488]
  dimethylallyl diphosphate + 2 oxidized [2Fe-2S]-[ferredoxin] + H2O = (2E)-4-hydroxy-3-methylbut-2-enyl diphosphate + 2 reduced [2Fe-2S]-[ferredoxin] + 2 H(+) [RHEA:24825]
  Cofactors: [4Fe-4S] cluster
  Evidence for the pathway: by sequence model
